ADAM33: innate immunity interactions
Curated in InnateDB. Organism: Homo sapiens.

ADAM33 cleaves A2M (cleavage reaction; A2M as enzyme, ADAM33 as enzyme). protease assay, PMID 12535637
ADAM33 cleaves APP (cleavage reaction; APP as enzyme, ADAM33 as enzyme). protease assay, PMID 14676211
ADAM33 cleaves KITLG (cleavage reaction; ADAM33 as enzyme, KITLG as enzyme). protease assay, PMID 14676211
ADAM33 cleaves TNFSF11 (cleavage reaction; TNFSF11 as enzyme, ADAM33 as enzyme; TNFSF11 DNA). protease assay, PMID 14676211
ADAM33 physically associates with ITGA9 (physical association). saturation binding, epithelial cell, ovary cell line, PMID 15504110
ADAM33 physically associates with UBQLN4 (physical association). two hybrid, PMID 16713569
UBQLN4 physically associates with ADAM33 (physical association). two hybrid, PMID 16713569